Organism: Rattus norvegicus
Source: miRTarBase
Content: experimentally tested microRNA to target interactions; genes are those of the organism named

Repressed targets with strong evidence (1):
- Zeb2 (zinc finger E-box binding homeobox 2): qRT-PCR, Luciferase reporter assay, Western blot (site GCAUUCAUUUAAUUUUAGGUCAAA); PMID 20393144

microRNA: rno-miR-215
